MNXR154186: reaction in the MetaNetX namespace

Reaction: Apo-[acetyl-CoA:carbon-dioxide ligase (ADP-forming)] + malonyl-CoA = [Acetyl-CoA:carbon-dioxide ligase (ADP-forming)]-CO2 + acetyl-CoA
Not balanced or not checked.
Compounds:
- Apo-[acetyl-CoA:carbon-dioxide ligase (ADP-forming)] (MNXM1092507; biggM:accb)
- malonyl-CoA (MNXM1106093; chebi:57384), C24H33N7O19P3S, charge -5, SMILES CC(C)(COP(=O)([O-])OP(=O)([O-])OC[C@H]1O[C@@H](N2C=NC3=C2N=CN=C3N)[C@H](O)[C@@H]1OP(=O)([O-])[O-])[C@@H](O)C(=O)NCCC(=O)NCCSC(=O)CC(=O)[O-]
- [Acetyl-CoA:carbon-dioxide ligase (ADP-forming)]-CO2 (MNXM1092599; biggM:bccpco2)
- acetyl-CoA (MNXM1104266; chebi:57288), C23H34N7O17P3S, charge -4, SMILES CC(=O)SCCNC(=O)CCNC(=O)[C@H](O)C(C)(C)COP(=O)([O-])OP(=O)([O-])OC[C@H]1O[C@@H](N2C=NC3=C2N=CN=C3N)[C@H](O)[C@@H]1OP(=O)([O-])[O-]

The same reaction in each source database:
- BiGG ACCD3: H+ + Malonyl CoA C24H33N7O19P3S + Apo-[acetyl-CoA:carbon-dioxide ligase (ADP-forming)] = Acetyl-CoA + [Acetyl-CoA:carbon-dioxide ligase (ADP-forming)]-CO2
